A lipid-related gene of Mus musculus (LIPID MAPS Proteome Database).

GO function: transporter activity (IEA)
GO process: transmembrane transport (IEA)
GO component: integral component of membrane (IEA)
Domains: Major facilitator superfamily; Major facilitator superfamily domain; Sugar phosphate transporter

Together, these records describe Slc37a1, solute carrier family 37 (glycerol-3-phosphate transporter), member 1 (Mus musculus).